# ALDH7A1, aldehyde dehydrogenase 7 family, member A1 (Macaca mulatta)

Lipid-related gene in the LIPID MAPS Proteome Database (LMP013771). Gene ID 702749.

Alternate names: aldehyde dehydrogenase 7 family, member A1;
Map Location: chromosome:6